Pathway figure: Model summarizing the main results regarding ethylene action on AR formation in etiolated Arabidopsis seedlings
Paper: Ethylene and auxin interaction in the control of adventitious rooting in Arabidopsis thaliana . A. Veloccia, et al. J Exp Bot. 2016 Dec;67(22):6445-6458. PMC5181586, F11
Automatic matches of the figure's words to Homo sapiens gene names (unchecked): ASB1

Caption: Model summarizing the main results regarding ethylene action on AR formation in etiolated Arabidopsis seedlings. ACC degradation by ACO gives rise to ethylene. In the presence of ethylene, EIN2 activates a TF cascade, including EIN3 and its most closely related homolog EIL1. The EIN3–EIL1 network activates a transcriptional cascade leading to the ethylene response. In the hypocotyl, the ethylene response involves the inhibition of the expression and activity of the WEI2 (ASA1) and WEI7 (ASB) isoforms of the anthranilate synthase that converts chorismate into anthranilate, an early step in the tryptophan-dependent indole-3-pyruvic acid (IPyA) pathway of IAA biosynthesis. Following this biosynthethic route, tryptofan is formed, and IPyA is in turn formed from tryptophan. IPyA is converted to IAA by YUC6 flavin monooxigenase. In addition, YUC6 transcription is inhibited in response to ethylene, whereas the activities of the ENOYL-COA HYDRATASE IBR10 and the ENOYL-COA HYDRATASE2 (ECH2) of the β-oxidation of IBA, leading to its conversion into IAA, are stimulated. The IBA-derived IAA is the main source of auxin that leads to adventitious rooting through numerous successive steps (dotted arrows). Further details and references are in the text.
